benz(c)acridine
Homo sapiens, Comparative Toxicogenomics Database, MeSH C035985

Benz(c)acridine metabolite results in increased expression of protein:
- H2AX (PMID 31051210)

Interactions in context:
- benz(c)acridine inhibits the reaction [Androgens results in increased activity of AR protein] (PMID 28377212)
